Pathway figure: IRF-2 inhibits cancer proliferation by promoting AMER-1 transcription in human gastric cancer
Paper: IRF-2 inhibits cancer proliferation by promoting AMER-1 transcription in human gastric cancer. Yan-Jie Chen, et al. J Transl Med. 2022;20:68. PMC8812234, F6
Possible Homo sapiens genes, matched automatically to the figure's text: CTNNB1, AMER1, CD44
Possible Mus musculus genes, matched automatically to the figure's text: Ctnnb1, Amer1, Cd44, Myc

Caption: Signal mechanism of IRF-2 adversely affected the Wnt/β-catenin signaling pathway by regulating AMER-1 expression
